Principal functional interactions between lncRNA HOTAIR and different microRNAs
Functional Interaction among lncRNA HOTAIR and MicroRNAs in Cancer and Other Human Diseases. Monica Cantile, et al. Cancers (Basel). 2021 Feb;13(3):570. PMC7867281, Figure 1

Schematic representation of principal functional interactions between lncRNA HOTAIR and different microRNAs. HOTAIR/miR-34a interaction promotes tumor cell proliferation, migration, and invasion by induction of the transcription factor c- Myc, the cyclin-dependent kinases CDK4 and CDK6, and anti-apoptotic proteins Bcl2 and SIRT1 in breast, gastric, pancreatic, prostate, and colon cancers; HOTAIR/miR-217 interaction modulates cell proliferation, migration, invasion, and epithelial mesenchymal transition (EMT) by downregulation of tumor suppressor genes DACH1 and GPC-5, and the activation of JAK3/STAT3 and HIF-1α/AXL signaling pathways in lung, gastric, and kidney cancers and in osteosarcoma; HOTAIR/miR-204 interaction induces cell migration and angiogenesis by the tyrosine kinase FAK signaling pathway in breast and renal cancers; HOTAIR/MiR326 interaction promotes tumor cell growth, proliferation, migration, and chemoresistance by induction of the FGF1, MEK1/2, and PI3K/AKT/mTOR signaling pathways in lung, colon, and glioma cancers; HOTAIR/Mir-141 interaction reduces tumor cell proliferation and invasion by decreasing the cell-cycle gene SKA2 and anti-apoptotic gene ABL2, and inducing the metastasis suppressor gene PCDH10 in renal cancer and glioma; HOTAIR/Mir139a interaction promotes tumor cell proliferation, migration, invasion, metastasis, and drug resistance by induction of the receptor tyrosine kinase c-Kit and AKT signaling pathways in prostate cancer and myeloid leukemia; HOTAIR/Mir152 interaction induces tumor cell proliferation, migration, and invasion by modulation of the human leukocyte antigen G (HLA-G) and metalloproteinases expression in prostate and gastric cancer; HOTAIR/Mir454-3p interaction modulates tumor cells growth and proliferation by induction of the STAT3/cyclin D1 signaling pathway in gastric cancer and chondrosarcoma; HOTAIR/Mir613 promotes cell proliferation, invasion, and migration by modulation of the cell surface receptor notch3 signaling pathway in pancreatic cancer and retinoblastoma; HOTAIR/Mir130a increases tumor invasion and metastasis by inducing EMT and upregulates the transcription factor ZEB1 and the chemokine ligand CCL18 in ESCC and gallbladder cancers; HOTAIR/Mir218 promotes tumor cell growth, proliferation, and resistance to ionizing radiation by induction of cell cycle genes in breast and liver cancers; HOTAIR/Mir1 interaction induces cell survival, proliferation, and EMT by upregulation of the cancer metastasis gene YY1 in liver cancer and medulloblastoma; HOTAIR/Mir148a interaction increases cancer cell migration, invasion, metastasis, and EMT by inducing the Snail2 gene, Estradiol (E2)/G protein-coupled estrogen receptor 1 (GPER), and HLG-A axes in breast, cervical, and ESCC cancers; HOTAIR/Mir206 interaction promotes tumor growth, migration, invasion, and EMT by induction of cyclin D genes, anti-apoptotic gene Bcl-w, and chemokine ligand CCL2 in breast, ovarian, and colon cancers and medulloblastoma.

Text mining of the figure suggests these Homo sapiens genes: CDK6, CDK4, GPC5, DACH1, AXL, STAT3, JAK3, CCL2, MTOR, FGF1, HOTAIR, ABL2, PCDH10, CCL18, HLA-G, NOTCH3
